Fenoterol
Rattus norvegicus, Comparative Toxicogenomics Database, MeSH D005280

Fenoterol results in increased activity of protein:
- G6pd (PMID 1978808)

Interactions in context:
- CGP 20712A inhibits the reaction [[Fenoterol binds to and results in increased activity of ADRB2 protein] which results in decreased susceptibility to Phenylephrine] (PMID 16474418)
- Fenoterol binds to and results in increased activity of ADRB2 protein (PMID 16474418)
- [Fenoterol binds to and results in increased activity of ADRB2 protein] which results in decreased susceptibility to Phenylephrine (PMID 16474418)
- [ICI 118551 binds to and results in decreased activity of ADRB2 protein] inhibits the reaction [Fenoterol affects the abundance of Norepinephrine] (PMID 7969507)

Effects on cell and tissue processes:
- Fenoterol results in decreased regulation of blood pressure, in Blood Vessels (PMID 7969507)
- [ICI 118551 binds to and results in decreased activity of ADRB2 protein] inhibits the reaction [Fenoterol results in decreased regulation of blood pressure], in Blood Vessels (PMID 7969507)
- [CGP 20712A binds to and results in decreased activity of ADRB1 protein] inhibits the reaction [Fenoterol results in increased regulation of heart rate], in Heart (PMID 7969507)
- Fenoterol results in increased regulation of heart rate, in Heart (PMID 7969507)
